L-ascorbate biosynthesis via UDP-alpha-D-glucuronate pathway in Danio rerio (Zebrafish) (Brachydanio rerio)

Class: Cofactor biosynthesis

Sub-pathway: L-ascorbate from UDP-alpha-D-glucuronate
Step 3 of 4: Regucalcin, gene rgn, UniProt Q6TLF6, EC 3.1.1.17
  D-glucono-1,5-lactone + H2O = D-gluconate + H(+) [RHEA:10440]
  Cofactors: Zn(2+), Mn(2+), Ca(2+), Mg(2+)
  Location: Cytoplasm
  Function: Gluconolactonase with low activity towards other sugar lactones, including gulonolactone and galactonolactone. Catalyzes a key step in ascorbic acid (vitamin C) biosynthesis. Can also hydrolyze diisopropyl phosphorofluoridate and phenylacetate (in vitro). Calcium-binding protein. Modulates Ca(2+) signaling, and Ca(2+)-dependent cellular processes and enzyme activities (By similarity).
